# NtrC regulon

Organism: Bradyrhizobium sp. BTAi1
Source: RegPrecise 3
Regulator type: Transcription factor
Regulation mode: activator (repressor)
Size: 30 genes in 8 operons
Method: comparative genomics reconstruction; positions are relative to the first gene's start codon

Regulated operons:
- glnB-glnA. Site: TGCACAACGTTTGATCT at -300 (score 3.8). Genes: glnB (BBta_4580): Nitrogen regulatory protein P-II; glnA (BBta_4581): Glutamine synthetase type I (EC 6.3.1.2).
- nifR3-ntrB-ntrC. Site: TGCCCAAGAATTGTGCT at -149 (score 4.5). Genes: nifR3 (BBta_4068): Predicted oxidoreductase, FAD binding; ntrB (BBta_4069): Nitrogen regulation protein NR(II) (EC 2.7.3.-); ntrC (BBta_4070): Nitrogen regulation protein NR(I), Fis family.
- uctA. Site: TGCCAATTTCTTGGGCA at -264 (score 4). Genes: uctA (BBta_0739): Urea carboxylase-related ABC transporter, substrate-binding component.
- urtA-urtB-urtC-urtD-urtE-ureD-ureA-ureB-BBta_7010-ureC. Sites: TGCTTTAAAATTAGTCA at -248 (score 4.4); TGCACAAATTTGGCGCT at -219 (score 3.9); TGCTCAAAAAATGGGCT at -175 (score 4.7). Genes: urtA (BBta_7018): Urea ABC transporter, substrate-binding component; urtB (BBta_7017): Urea ABC transporter, permease component 1; urtC (BBta_7016): Urea ABC transporter, permease component 2; urtD (BBta_7015): Urea ABC transporter, ATP-binding component 1; urtE (BBta_7014): Urea ABC transporter, ATP-binding component 2; ureD (BBta_7013): Urease accessory protein, UreD; ureA (BBta_7012): Urease, gamma subunit (EC 3.5.1.5); ureB (BBta_7011): Urease, beta subunit (EC 3.5.1.5); BBta_7010: Metal dependent phosphohydrolase; ureC (BBta_7009): Urease, alpha subunit (EC 3.5.1.5).
- glnK-amtB. Site: TGCGCAATTTTTGCGCA at -335 (score 4.7). Genes: glnK (BBta_0293): Nitrogen regulatory protein P-II; amtB (BBta_0292): Ammonium transporter.
- dppA-dppB-dppC-dppDE. Site: AGCTCAATAAATAAGCA at -161 (score 4.8). Genes: dppA (BBta_0716): Dipeptide ABC transporter, substrate-binding component; dppB (BBta_0717): Dipeptide ABC transporter, permease component 1; dppC (BBta_0718): Dipeptide ABC transporter, permease component 2; dppDE (BBta_0719): Dipeptide ABC transporter, ATP-binding component.
- nrtA-nrtB-nrtC-hmp-nasB-nasA. Site: CGCCCACTTTTTGTGCA at -314 (score 4.4). Genes: nrtA (BBta_2817): Nitrate ABC transporter, substrate-binding component; nrtB (BBta_2819): Nitrate ABC transporter, permease component; nrtC (BBta_2820): Nitrate ABC transporter, ATP-binding component; hmp (BBta_2821): Nitric oxide dioxygenase; nasB (BBta_2822): Assimilatory nitrate reductase, small subunit (EC:1.7.99.4); nasA (BBta_2823): Assimilatory nitrate reductase, large subunit (EC:1.7.99.4).
- nirA-nasB2. Site: CGTACAAATTTTAGGCG at -278 (score 4.1). Genes: nirA (BBta_4137): Ferredoxin--nitrite reductase (EC 1.7.7.1); nasB2 (BBta_4136): Assimilatory nitrate reductase, large subunit (EC:1.7.99.4).

Biological process: Nitrogen assimilation
Effector: Phosphorylated NtrB, signal histidine kinase
Regulator family: Fis
Regulator locus tag: BBta_4070
Regulog: NtrC - Rhizobiales
